A compound

## Properties
- Formula: C15H22N2O15P2
- Exact mass: 532.0495
- Mol weight: 532.29

## Reactions
- this compound <=> dTDP-3-methyl-4-oxo-alpha-D-ribopyranose (R11466, EC 2.1.1.-)
- dTDP-D-glucuronate + NAD+ <=> this compound + CO2 + NADH + H+ (R11472, EC 1.1.1.-)
- this compound <=> dTDP-4-oxo-2-deoxy-alpha-D-pentos-2-ene + H2O (R11473, EC 4.2.1.-)

## Pathways
- Polyketide sugar unit biosynthesis (map00523)
- Biosynthesis of secondary metabolites (map01110)

Name of this compound: dTDP-4-oxo-alpha-D-xylose
KEGG compound C21351
Also called: dTDP-4-keto-alpha-D-xylose; dTDP-4-dehydro-alpha-D-xylose

## Cross-references
- PubChem: 319902590
